praeruptorin E
Mus musculus, Comparative Toxicogenomics Database, MeSH C036455

Interactions in context:
- praeruptorin E inhibits the reaction [Lipopolysaccharides results in increased expression of IL6 mRNA] (PMID 22083490)
- praeruptorin E inhibits the reaction [Lipopolysaccharides results in increased expression of IL6 protein] (PMID 22083490)
- praeruptorin E inhibits the reaction [Lipopolysaccharides results in increased expression of NOS2 mRNA] (PMID 22083490)
- praeruptorin E inhibits the reaction [Lipopolysaccharides results in increased expression of NOS2 protein] (PMID 22083490)
- praeruptorin E inhibits the reaction [Lipopolysaccharides results in increased phosphorylation of STAT3 protein] (PMID 22083490)
- praeruptorin E inhibits the reaction [Lipopolysaccharides results in increased expression of TNF mRNA] (PMID 22083490)
- praeruptorin E inhibits the reaction [Lipopolysaccharides results in increased expression of TNF protein] (PMID 22083490)
